Ubiquinone biosynthesis in Drosophila erecta (Fruit fly)

Class: Cofactor biosynthesis

Member: Ubiquinone biosynthesis protein COQ4 homolog, mitochondrial, gene GG15811, UniProt B3NHV5, EC 4.1.1.130
  a 4-hydroxy-3-methoxy-5-(all-trans-polyprenyl)benzoate + H(+) = a 2-methoxy-6-(all-trans-polyprenyl)phenol + CO2 [RHEA:81179]
  Cofactors: Zn(2+)
  Location: Mitochondrion inner membrane; Peripheral membrane protein; Matrix side
  Evidence for the pathway: by sequence model
